22alpha-hydroxysteroid 23-monooxygenase
Rhea reaction RHEA:27325

Enzyme classification: EC 1.14.14.147, 22alpha-hydroxysteroid 23-monooxygenase
Equation: (22S,24R)-22-hydroxy-5alpha-ergostan-3-one + reduced [NADPH--hemoprotein reductase] + O2 = 3-dehydro-6-deoxoteasterone + oxidized [NADPH--hemoprotein reductase] + H2O + H(+)
Left side:
- (22S,24R)-22-hydroxy-5alpha-ergostan-3-one [(5α,22S,24R)-22-hydroxyergostan-3-one]: CHEBI:59411; formula C28H48O2, charge 0; SMILES CC(C)[C@H](C)C[C@H](O)[C@@H](C)[C@H]1CC[C@H]2[C@@H]3CC[C@H]4CC(=O)CC[C@]4(C)[C@H]3CC[C@]12C
- reduced [NADPH--hemoprotein reductase]: GENERIC:11964; reactive part FMNH2 (CHEBI:57618)
- O2 [dioxygen]: CHEBI:15379; formula O2, charge 0; SMILES O=O
Right side:
- 3-dehydro-6-deoxoteasterone: CHEBI:20710; formula C28H48O3, charge 0; SMILES CC(C)[C@H](C)[C@@H](O)[C@H](O)[C@@H](C)[C@H]1CC[C@H]2[C@@H]3CC[C@H]4CC(=O)CC[C@]4(C)[C@H]3CC[C@]12C
- oxidized [NADPH--hemoprotein reductase]: GENERIC:11965; reactive part FMN (CHEBI:58210)
- H2O [water]: CHEBI:15377; formula H2O, charge 0; SMILES O
- H(+) [hydron]: CHEBI:15378; formula H, charge 1; SMILES [H+]
Reaction SMILES (left to right): [H][C@@]12CC[C@]3([H])[C@]([H])(CC[C@@]4(C)[C@@]3([H])CC[C@]4([H])[C@H](C)[C@@H](O)C[C@@H](C)C(C)C)[C@@]1(C)CCC(=O)C2.CC1=C(C)C=C2C(=C1)NC1=C(NC(=O)NC1=O)N2C[C@H](O)[C@H](O)[C@H](O)COP(=O)([O-])[O-].O=O>>[H][C@@]12CC[C@]3([H])[C@]([H])(CC[C@@]4(C)[C@@]3([H])CC[C@]4([H])[C@H](C)[C@@H](O)[C@H](O)[C@@H](C)C(C)C)[C@@]1(C)CCC(=O)C2.CC1=C(C)C=C2C(=C1)/N=C1/C(=O)[N-]C(=O)N=C1N2C[C@H](O)[C@H](O)[C@H](O)COP(=O)([O-])[O-].[H]O[H].[H+]
Status: approved, chemically balanced.
Gene Ontology function: GO:0102097 22alpha-hydroxysteroid 23-monooxygenase activity
Cross-references: MetaCyc RXN-11101; KEGG R07791

Enzymes curated in Swiss-Prot (3 proteins, 2 organisms):
- Arabidopsis thaliana (Mouse-ear cress): CYP90D1, 3-epi-6-deoxocathasterone 23-monooxygenase CYP90D1 (Q94IA6; experimental; PMID:17138693); CYP90C1, 3-epi-6-deoxocathasterone 23-monooxygenase CYP90C1 (Q9M066; experimental; PMID:17138693)
- Brachypodium distachyon (Purple false brome) (Trachynia distachya): CYP90D2, Cytochrome P450 90D2 (I1HL09; physiological direction left-to-right; experimental; PMID:32146811)

Literature: PMID:17138693
